MNXR178315: RXN-9252.c

Reaction: (2S,5R)-2-(2-hydroxypropan-2-yl)-5,9-dimethyl-1-oxaspiro[5.5]undec-8-ene-7,10-dione (MNXM171827) = (2S,5R,6R,11S)-11-hydroxy-2-(2-hydroxypropan-2-yl)-5,9-dimethyl-1-oxaspiro[5.5]undec-9-en-8-one (MNXM171829)
Not balanced or not checked.

The same reaction in each source database:
- ModelSEED rxn28453 (RXN-9252.c): 2 H+ + (2S,5R)-2-(2-hydroxypropan-2-yl)-5,9-dimethyl-1-oxaspiro[5.5]undec-8-ene-7,10-dione = (2S,5R,6R,11S)-11-hydroxy-2-(2-hydroxypropan-2-yl)-5,9-dimethyl-1-oxaspiro[5.5]undec-9-en-8-one
